Pathway figure: Exemplary results of the targeted metabolomics analysis of CDF3oe plants relative to the wild type
Paper: When Transcriptomics and Metabolomics Work Hand in Hand: A Case Study Characterizing Plant CDF Transcription Factors. Marta-Marina Pérez-Alonso, et al. High Throughput. 2018 Mar;7(1):7. PMC5876533, F5

Caption: Exemplary results of the targeted metabolomics analysis of CDF3oe plants relative to the wild type. (a) Metabolic network map of major changes due to the overexpression of CDF3. According to the obtained data, sucrose metabolism is strongly induced in CDF3oe, which goes at the expense of the pentose phosphate pathway. More abundant metabolites are shown in cyan, and less abundant metabolites are shown in red; (b) representation of relative contents of marker compounds for starch and sucrose metabolism (sucrose) and the pentose phosphate pathway (gluconate). CoA: Coenzyme A; E: Enzyme-bound metabolites; EutG: Alcohol dehydrogenase (NP_416948); ThPP: Thiamine pyrophosphate; P: Phosphate; UDP: Uridine diphosphate.
